Nppa (MGI:MGI:97367)
GO-CAM causal activity model. Organism: Mus musculus.

Annotated activities:
- Nppa acts causally upstream of or within receptor guanylyl cyclase signaling pathway [GO_REF:0000008]
- Nppa acts causally upstream of or within cardiac muscle hypertrophy in response to stress [PMID 14985074]
Other statements:
- Nppa (located in cytoplasm) [PMID 12738802]
- Nppa (located in extracellular region) [PMID 15452027]